Curated chemical-gene interactions, Comparative Toxicogenomics Database
Organism: Rattus norvegicus

The compound results in increased expression of mRNA:
- Hmox1 (PMID 15345140)

Interactions in context:
- the compound results in increased expression of and results in increased activity of HMOX1 protein (PMID 15345140)

Effects on cell and tissue processes:
- the compound inhibits the reaction [Amitrole promotes the reaction [Glyoxal results in increased positive regulation of cell death]], in Hepatocytes, Cells, Cultured (PMID 25446858)
- the compound inhibits the reaction [Amitrole promotes the reaction [Pyruvaldehyde results in increased positive regulation of cell death]], in Hepatocytes, Cells, Cultured (PMID 25446858)
- the compound inhibits the reaction [Disulfiram promotes the reaction [Glyoxal results in increased positive regulation of cell death]], in Hepatocytes, Cells, Cultured (PMID 25446858)
- the compound inhibits the reaction [Glutathione deficiency promotes the reaction [Glyoxal results in increased positive regulation of cell death]], in Hepatocytes, Cells, Cultured (PMID 25446858)
- the compound inhibits the reaction [Glutathione deficiency promotes the reaction [Pyruvaldehyde results in increased positive regulation of cell death]], in Hepatocytes, Cells, Cultured (PMID 25446858)
- the compound inhibits the reaction [Glyoxal results in increased positive regulation of cell death], in Hepatocytes, Cells, Cultured (PMID 25446858)
- the compound inhibits the reaction [Hydrogen Peroxide promotes the reaction [Glyoxal results in increased positive regulation of cell death]], in Hepatocytes, Cells, Cultured (PMID 25446858)
- the compound inhibits the reaction [Hydrogen Peroxide promotes the reaction [Pyruvaldehyde results in increased positive regulation of cell death]], in Hepatocytes, Cells, Cultured (PMID 25446858)
- the compound inhibits the reaction [Pyruvaldehyde results in increased positive regulation of cell death], in Hepatocytes, Cells, Cultured (PMID 25446858)
- the compound inhibits the reaction [Amitrole promotes the reaction [Glyoxal results in decreased positive regulation of mitochondrial membrane potential]], in Hepatocytes, Cells, Cultured (PMID 25446858)
- the compound inhibits the reaction [Amitrole promotes the reaction [Pyruvaldehyde results in decreased positive regulation of mitochondrial membrane potential]], in Hepatocytes, Cells, Cultured (PMID 25446858)
- the compound inhibits the reaction [Disulfiram promotes the reaction [Glyoxal results in decreased positive regulation of mitochondrial membrane potential]], in Hepatocytes, Cells, Cultured (PMID 25446858)
- the compound inhibits the reaction [Glutathione deficiency promotes the reaction [Glyoxal results in decreased positive regulation of mitochondrial membrane potential]], in Hepatocytes, Cells, Cultured (PMID 25446858)
- the compound inhibits the reaction [Glutathione deficiency promotes the reaction [Pyruvaldehyde results in decreased positive regulation of mitochondrial membrane potential]], in Hepatocytes, Cells, Cultured (PMID 25446858)
- the compound inhibits the reaction [Glyoxal results in decreased positive regulation of mitochondrial membrane potential], in Hepatocytes, Cells, Cultured (PMID 25446858)
- the compound inhibits the reaction [Hydrogen Peroxide promotes the reaction [Glyoxal results in decreased positive regulation of mitochondrial membrane potential]], in Hepatocytes, Cells, Cultured (PMID 25446858)
- the compound inhibits the reaction [Hydrogen Peroxide promotes the reaction [Pyruvaldehyde results in decreased positive regulation of mitochondrial membrane potential]], in Hepatocytes, Cells, Cultured (PMID 25446858)
- the compound inhibits the reaction [Pyruvaldehyde results in decreased positive regulation of mitochondrial membrane potential], in Hepatocytes, Cells, Cultured (PMID 25446858)
- the compound inhibits the reaction [Amitrole promotes the reaction [Glyoxal results in increased positive regulation of reactive oxygen species biosynthetic process]], in Hepatocytes, Cells, Cultured (PMID 25446858)
- the compound inhibits the reaction [Amitrole promotes the reaction [Pyruvaldehyde results in increased positive regulation of reactive oxygen species biosynthetic process]], in Hepatocytes, Cells, Cultured (PMID 25446858)
- the compound inhibits the reaction [Disulfiram promotes the reaction [Glyoxal results in increased positive regulation of reactive oxygen species biosynthetic process]], in Hepatocytes, Cells, Cultured (PMID 25446858)
- the compound inhibits the reaction [Glutathione deficiency promotes the reaction [Glyoxal results in increased positive regulation of reactive oxygen species biosynthetic process]], in Hepatocytes, Cells, Cultured (PMID 25446858)
- the compound inhibits the reaction [Glutathione deficiency promotes the reaction [Pyruvaldehyde results in increased positive regulation of reactive oxygen species biosynthetic process]], in Hepatocytes, Cells, Cultured (PMID 25446858)
- the compound inhibits the reaction [Glyoxal results in increased positive regulation of reactive oxygen species biosynthetic process], in Hepatocytes, Cells, Cultured (PMID 25446858)
- the compound inhibits the reaction [Hydrogen Peroxide promotes the reaction [Glyoxal results in increased positive regulation of reactive oxygen species biosynthetic process]], in Hepatocytes, Cells, Cultured (PMID 25446858)
- the compound inhibits the reaction [Hydrogen Peroxide promotes the reaction [Pyruvaldehyde results in increased positive regulation of reactive oxygen species biosynthetic process]], in Hepatocytes, Cells, Cultured (PMID 25446858)
- the compound inhibits the reaction [Pyruvaldehyde results in increased positive regulation of reactive oxygen species biosynthetic process], in Hepatocytes, Cells, Cultured (PMID 25446858)

Compound: ethyl ferulate (MeSH C099085)
